# Arabinose ABC transporter complex
Organism: Escherichia coli K-12
Complex Portal accession: CPX-4314
Assembly: Heteropentoamer

High-affinity arabinose transporter, also transports fructose and xylose. Member of the ATP-binding cassette (ABC) transporter family, prokaryote-type (PK-type) subfamily. Transcription of the araFGH operon is positively regulated by the AraC protein (P0A9E0) in the presence of arabinose and cAMP bound to a cAMP receptor protein.

Properties: ATP-binding cassette (ABC) transporters are integral membrane proteins that actively transport molecules across the lipid membrane against a concentration gradient, using the energy derived from the hydrolysis of ATP. ABC transporters are composed of two transmembrane domains (TMDs) which are the integral membrane proteins and two nucleotide binding domain (NBDs) proteins associated with the TMDs on one side of the membrane. The TMDs form the transport channel and consist of several membrane-spanning alpha-helices. The NBDs bind and hydrolyse ATP. ATP binding induces conformational changes in the NBDs, forcing them into closer contact and forming the characteristic nucleotide sandwich dimer. This then causes a conformational change in the TMDs which results in the opening of the transport channel. The PK-type ABC transporters are importers that require additional periplasmic binding proteins to recruit substrates from the extracellular space and deliver them to the core transporter. Typically each component in PK-type ABC transporters is a separate protein, arising from an individual gene in an operon coding for the complete transporter.

Gene Ontology: L-arabinose-importing ATPase activity (GO:0015612); L-arabinose transmembrane transport (GO:0042882); monosaccharide binding (GO:0048029); ATP-binding cassette (ABC) transporter complex, substrate-binding subunit-containing (GO:0055052); ATP binding (GO:0005524); membrane (GO:0016020); ATPase activity (GO:0016887)

Components:
- araF (L-arabinose-binding periplasmic protein, UniProt P02924), 1 copy
- araG (Arabinose import ATP-binding protein AraG, UniProt P0AAF3), 2 copies
- araH (L-arabinose transport system permease protein AraH, UniProt P0AE26), 2 copies

Ligands: Arabinose (CHEBI:22599); Fructose (CHEBI:28757); Xylose (CHEBI:18222)
EC: 7.5.2.12
Rhea reactions: RHEA:30007
Evidence: biological system reconstruction evidence based on inference from background scientific knowledge used in manual assertion (ECO:0005547)
References: PMID 18634750, PMID 2656640